One subsystem of iEKO11_1354, a genome-scale metabolic model of Escherichia coli KO11FL: 15 reactions and 10 genes.

reaction | equation | compartment | EC | gene rule | PMID
Murein polymerizing transglycosylase | 2 Undecaprenyl-diphospho-N-acetylmuramoyl-(N-acetylglucosamine)-L-ala-D-glu-meso-2,6-diaminopimeloyl-D-ala-D-ala [cytosol] => 2 H+ [cytosol] + Two linked disacharide pentapeptide murein units (uncrosslinked, middle of chain) [periplasm] + 2 Undecaprenyl diphosphate [cytosol] | several | - | (EKO11_0349 and EKO11_2764) or (EKO11_3767 and EKO11_2764) or (EKO11_2764 and EKO11_1214) | -
Murein crosslinking transpeptidase 1A:(A2pm->D-ala) (periplasm) | Two linked disacharide pentapeptide murein units (uncrosslinked, middle of chain) => D-Alanine + Two disacharide linked murein units, pentapeptide crosslinked tetrapeptide (A2pm->D-ala) (middle of chain) | periplasm | - | EKO11_3830 or EKO11_3231 or EKO11_3767 or EKO11_0349 | -
Murein D,D-carboxypeptidase (murein5px4p) (periplasm) | H2O + Two disacharide linked murein units, pentapeptide crosslinked tetrapeptide (A2pm->D-ala) (middle of chain) => D-Alanine + Two disacharide linked murein units, tetrapeptide corsslinked tetrapeptide (A2pm->D-ala) (middle of chain) | periplasm | 3.4.16.4 | EKO11_3234 or EKO11_0536 or EKO11_3046 or EKO11_1784 | -
Murein L,D-carboxypeptidase (murein5px4p) (periplasm) | H2O + Two disacharide linked murein units, pentapeptide crosslinked tetrapeptide (A2pm->D-ala) (middle of chain) => D-Alanyl-D-alanine + Two disacharide linked murein units, tripeptide crosslinked tetrapeptide (A2pm->D-ala) (middle of chain) | periplasm | 3.4.17.13 | - | -
Murein crosslinking transpeptidase 1B:(A2pm->A2pm) (periplasm) | Two linked disacharide pentapeptide murein units (uncrosslinked, middle of chain) => D-Alanyl-D-alanine + Two disacharide linked murein units, pentapeptide corsslinked tripeptide (A2pm->A2pm) (middle of chain) | periplasm | - | EKO11_3767 or EKO11_0349 | -
Murein L,D-carboxypeptidase (murein5px3p) (periplasm) | H2O + Two disacharide linked murein units, pentapeptide corsslinked tripeptide (A2pm->A2pm) (middle of chain) => D-Alanyl-D-alanine + Two disacharide linked murein units, tripeptide crosslinked tripeptide (A2pm->A2pm) (middle of chain) | periplasm | 3.4.17.13 | - | -
Murein D,D-carboxypeptidase (murein5p5p) (periplasm) | H2O + Two linked disacharide pentapeptide murein units (uncrosslinked, middle of chain) => D-Alanine + Two linked disacharide pentapeptide and tetrapeptide murein units (uncrosslinked, middle of chain) | periplasm | 3.4.16.4 | EKO11_3234 or EKO11_0536 or EKO11_3046 or EKO11_1784 | -
Murein D,D-carboxypeptidase (murein5p4p) (periplasm) | H2O + Two linked disacharide pentapeptide and tetrapeptide murein units (uncrosslinked, middle of chain) => D-Alanine + Two linked disacharide tetrapeptide murein units (uncrosslinked, middle of chain) | periplasm | 3.4.16.4 | EKO11_3234 or EKO11_0536 or EKO11_3046 or EKO11_1784 | -
Murein L,D-carboxypeptidase (murein4p4p) (periplasm) | H2O + Two linked disacharide tetrapeptide murein units (uncrosslinked, middle of chain) => D-Alanine + Two linked disacharide tetrapeptide and tripeptide murein units (uncrosslinked, middle of chain) | periplasm | 3.4.17.13 | - | -
Murein L,D-carboxypeptidase (murein4p3p) (periplasm) | H2O + Two linked disacharide tetrapeptide and tripeptide murein units (uncrosslinked, middle of chain) => D-Alanine + Two linked disacharide tripeptide murein units (uncrosslinked, middle of chain) | periplasm | 3.4.17.13 | - | -
Murein polymerizing transglycosylase 2 (three linked units) | Two linked disacharide pentapeptide murein units (uncrosslinked, middle of chain) [periplasm] + Undecaprenyl-diphospho-N-acetylmuramoyl-(N-acetylglucosamine)-L-ala-D-glu-meso-2,6-diaminopimeloyl-D-ala-D-ala [cytosol] => H+ [cytosol] + Three linked disacharide pentapeptide murein units (uncrosslinked, middle of chain) [periplasm] + Undecaprenyl diphosphate [cytosol] | several | - | (EKO11_0349 and EKO11_2764) or (EKO11_3767 and EKO11_2764) or (EKO11_2764 and EKO11_1214) | -
Murein crosslinking transpeptidase 1A:(A2pm->D-ala) (periplasm) | Three linked disacharide pentapeptide murein units (uncrosslinked, middle of chain) => 2 D-Alanine + Three disacharide linked murein units (pentapeptide crosslinked tetrapeptide (A2pm->D-ala) tetrapeptide corsslinked tetrapeptide (A2pm->D-ala)) (middle of chain) | periplasm | - | EKO11_3830 or EKO11_3231 or EKO11_0349 or EKO11_3767 | -
Murein D,D-carboxypeptidase (murein5px4px4p) (periplasm) | H2O + Three disacharide linked murein units (pentapeptide crosslinked tetrapeptide (A2pm->D-ala) tetrapeptide corsslinked tetrapeptide (A2pm->D-ala)) (middle of chain) => D-Alanine + Three disacharide linked murein units (tetrapeptide crosslinked tetrapeptide (A2pm->D-ala) & tetrapeptide corsslinked tetrapeptide (A2pm->D-ala)) (middle of chain) | periplasm | 3.4.16.4 | EKO11_3234 or EKO11_0536 or EKO11_3046 or EKO11_1784 | -
Murein L,D-carboxypeptidase (murein5p5p) (periplasm) | H2O + Two linked disacharide pentapeptide murein units (uncrosslinked, middle of chain) => D-Alanyl-D-alanine + Two linked disacharide pentapeptide and tripeptide murein units (uncrosslinked, middle of chain) | periplasm | 3.4.17.13 | - | -
Murein D,D-carboxypeptidase (murein5p3p) (periplasm) | H2O + Two linked disacharide pentapeptide and tripeptide murein units (uncrosslinked, middle of chain) => D-Alanine + Two linked disacharide tetrapeptide and tripeptide murein units (uncrosslinked, middle of chain) | periplasm | 3.4.16.4 | EKO11_3234 or EKO11_0536 or EKO11_3046 or EKO11_1784 | -

Genes: EKO11_3830, EKO11_3231, EKO11_3767, EKO11_0349, EKO11_3234, EKO11_0536, EKO11_3046, EKO11_1784, EKO11_2764, EKO11_1214

Subsystem: Murein Biosynthesis